TMCO3 (Homo sapiens): relations recorded in Comparative Toxicogenomics Database
This database curates links between chemicals and genes. Its gene-to-gene pairs are inferred by rule, often only because both genes are linked to the same chemical, so the cited papers may not show a direct effect.

TMCO3 has its expression controlled by NOG [PMID 27188386].
TMCO3 is affected by 2,3,7,8-tetrachlorodibenzodioxine [PMID 21296121, 22298810]; CGP 52608 [PMID 28238834]; Resveratrol [PMID 23557933]; all-trans-retinoic acid [PMID 23724009]; benzo[a]pyrene [PMID 22228805, 26238291]; bisphenol A [PMID 30903817]; calcitriol [PMID 21592394]; cisplatin [PMID 27392435]; cyclosporin A [PMID 20106945, 21632981, 25562108, 27989131]; dorsomorphin [PMID 27188386]; fulvestrant [PMID 31601247]; methylmercury chloride [PMID 28001369]; ozone [PMID 35430440]; paracetamol [PMID 21420995]; phenylmercury acetate [PMID 26272509, 27188386]; silicon dioxide [PMID 25351596]; temozolomide [PMID 31758290]; tert-butyl hydroperoxide [PMID 15336504]; testosterone [PMID 21592394]; tunicamycin [PMID 29453283]; valproic acid [PMID 25979313]; zoledronic acid [PMID 20977926].
TMCO3 is in a complex with RORA.